A drug

Properties:
* Formula: C19H12O8. 2Na
* Exact mass: 414.0328
* Mol weight: 414.27

Efficacy:
* Vascular protectant

This drug is Flavodic acid disodium salt.
KEGG drug D07960
Also called: Disodium flavodate; Intercyton (TN)

Comment:
* Drug acting on the complex of varicose symptoms
* Chemical structure group: DG03028

Cross-references:
* CAS: 13358-62-8
* PubChem: 96024655
* LigandBox: D07960
* NIKKAJI: J213.867K
